Organism: Bacteroides fragilis (strain YCH46)

Sub-pathway: L-homocysteine from S-adenosyl-L-homocysteine
Step 1 of 1: Adenosylhomocysteinase, gene ahcY (BF4468), UniProt Q64MT2, EC 3.13.2.1
  S-adenosyl-L-homocysteine + H2O = L-homocysteine + adenosine [RHEA:21708]
  Cofactors: NAD(+)
  Location: Cytoplasm
  Evidence for the pathway: by sequence model

Pathway: L-homocysteine biosynthesis (amino-acid biosynthesis) in Bacteroides fragilis (strain YCH46).
